Gnai2: innate immunity interactions
Curated in InnateDB. Organism: Mus musculus.

Stat4 interacts with Gnai2 (transcriptional regulation; Gnai2 dna). chromatin immunoprecipitation array, CD4-positive helper T cell, PMID 19710469